Assembly of receptor complex

Organism: Drosophila melanogaster
Source: Reactome R-DME-209472

Parent pathway: WG ligand bound to FZ receptors
Contains the pathways:
- Phosphorylation of ARR

Spatzle (SPZ) dimer binding leads to Toll (TL) receptor homodimerisation and activation.
PMID: 15473860, 15041171, 16520547

Steps in order:

Step 1. WG, FZ and ARR bind to each other
The extracellular ligand Wingless (WG) binds to the extracellular domains of the plasma membrane Frizzled (FZ/FZ2) and Arrow (ARR) receptors. Both of these transmembrane receptors additionally interact with each other.
ARR [plasma membrane] + WG [extracellular region] + FZ [plasma membrane] → WG:FZ:ARR [plasma membrane]
Where:
  FZ = any of FZ, FZ2
  WG:FZ:ARR = complex of WG:FZ, ARR
  WG:FZ = complex of WG, FZ
PMID: 12205098, 16163385, 10949033, 12636921, 8717036, 10846164
Leads to: step 2

Step 2. Membrane-bound GISH binds to ARR receptor complex
The plasma membrane tethered CKIgamma orthologue, GISH, complexes with the cytoplasmic tail of Arrow (ARR).
GISH + WG:FZ:ARR → WG:FZ:ARR:GISH
Takes place in: plasma membrane
Where:
  WG:FZ:ARR:GISH = complex of GISH, WG:FZ:ARR
PMID: 16341016, 16987508
Leads to: Phosphorylation of ARR
Leads on, in another pathway, to: Membrane localised SGG phosphorylates ARR (in Phosphorylation of ARR)

Participating genes (sub-pathways included) (6): arr, fz, fz2, gish, sgg, wg